Organism: Homo sapiens
Category: Drug Action

Description:
Diltiazem is a calcium channel blocker used to treat hypertension and to manage chronic stable angina. It can be found under the names Cardizem, Cartia, Matzim, Taztia, Tiadylt, and Tiazac. Diltiazem is a benzothiazepine derivative with antihypertensive and vasodilating properties. Approved in 1982 by the FDA, it is a member of the non-dihydropyridine calcium channel blockers drug class. It works through various mechanisms of action, but it primarily works by inhibiting the calcium influx into cardiac and vascular smooth muscle during depolarization. Compared to dihydropyridine drugs, such as nifedipine, that preferentially act on vascular smooth muscle and verapamil that directly acts on the heart muscle, diltiazem displays an intermediate specificity to target both the cardiac and vascular smooth muscle. Being a potent vasodilator, diltiazem is used clinically as an antihypertensive, anti-arrhythmic, and as an anti-anginal agent for the management of cardiovascular conditions such as hypertension, chronic stable angina, atrial fibrillation, atrial flutter. Apart from its main FDA-approved indications, diltiazem has also been used for numerous off-label indications, such as anal fissures (in topical formulations), migraine prophylaxis, pulmonary hypertension, and rest-related cramps in the lower extremities. Typically available in extended-release oral and intravenous formulations, diltiazem is marketed under various brand names with Cardizem and Tiazac being the most common ones. Excitation of cardiac muscle involves the activation of a slow calcium inward current that is induced by L-type slow calcium channels, which are voltage-sensitive, ion-selective channels associated with a high activation threshold and slow inactivation profile. L-type calcium channels are the main current responsible for the late phase of the pacemaker potential. Acting as the main Ca2+ source for contraction in smooth and cardiac muscle, activation of L-type calcium channels allows the influx of calcium ions into the muscles upon depolarization and excitation of the channel. It is proposed that this cation influx may also trigger the release of additional calcium ions from intracellular storage sites. Diltiazem is a slow calcium channel blocker that binds to the extracellular site of the alpha-1C subunit of the channel, which is thought to be the S5-6 linker region of the transmembrane domain IV and/or S6 segment of domain III. Diltiazem can get access to this binding site from either the intracellular or extracellular side, but it requires a voltage-induced conformational changes in the membrane. Diltiazem inhibits the influx of extracellular calcium across the myocardial and vascular smooth muscle cell membranes. In isolated human atrial and ventricular myocardium, diltiazem suppressed tension over the range of membrane potentials associated with calcium channel activity but had little effect on the tension-voltage relations at more positive potentials. This effect is thought to be mediated by the voltage-dependent block of the L-type calcium channels and inhibition of calcium ion release from the ER stores, without altering the sodium-calcium coupled transport or calcium sensitivity of myofilaments. Through inhibition of inward calcium current, diltiazem exerts a direct ionotropic and energy sparing effect on the myocardium. Diltiazem fslows atrioventricular nodal conduction, which is due to its ability to impede slow channel function. Reduced intracellular calcium concentrations equate to increased smooth muscle relaxation resulting in arterial vasodilation and therefore, decreased blood pressure. The decrease in intracellular calcium inhibits the contractile processes of the myocardial smooth muscle cells, causing dilation of the coronary and systemic arteries, increased oxygen delivery to the myocardial tissue, decreased total peripheral resistance, decreased systemic blood pressure, and decreased afterload. Through its actions on reducing calcium levels in cardiac and vascular smooth muscles, diltiazem causes a reduction in the contractile processes of the myocardial smooth muscle cells and vasodilation of the coronary and systemic arteries, including epicardial and subendocardial. Some side effects of using diltiazem may include dizziness, flushing, headache, and weakness.

Proteins:
Voltage-dependent P/Q-type calcium channel subunit alpha-1A (CACNA1A, O00555); Voltage-dependent L-type calcium channel subunit beta-1 (CACNB1, Q02641); Ryanodine receptor 2 (RYR2, Q92736); Tropomyosin alpha-1 chain (TPM1, P09493); Tropomyosin beta chain (TPM2, P07951); Potassium voltage-gated channel subfamily D member 3 (KCND3, Q9UK17); Kv channel-interacting protein 2 (KCNIP2, Q9NS61); Potassium voltage-gated channel subfamily E member 2 (KCNE2, Q9Y6J6); Potassium voltage-gated channel subfamily H member 2 (KCNH2, Q12809); Putative Dol-P-Glc:Glc(2)Man(9)GlcNAc(2)-PP-Dol alpha-1,2-glucosyltransferase (ALG10B, Q5I7T1); Potassium voltage-gated channel subfamily KQT member 1 (KCNQ1, P51787); Potassium voltage-gated channel subfamily E member 1 (KCNE1, P15382); ATP-binding cassette sub-family C member 8 (ABCC8, Q09428); ATP-sensitive inward rectifier potassium channel 8 (KCNJ8, Q15842); ATP-sensitive inward rectifier potassium channel 11 (KCNJ11, Q14654); ATP-binding cassette sub-family C member 9 (ABCC9, O60706); Inward rectifier potassium channel 2 (KCNJ2, P63252); Inward rectifier potassium channel 4 (KCNJ4, P48050); Potassium voltage-gated channel subfamily A member 5 (KCNA5, P22460); Disks large homolog 1 (DLG1, Q12959); G protein-activated inward rectifier potassium channel 1 (KCNJ3, P48549); G protein-activated inward rectifier potassium channel 4 (KCNJ5, P48544); Potassium channel subfamily K member 1 (KCNK1, O00180); Potassium/sodium hyperpolarization-activated cyclic nucleotide-gated channel 4 (HCN4, Q9Y3Q4); Voltage-dependent T-type calcium channel subunit alpha-1H (CACNA1H, O95180); Voltage-dependent T-type calcium channel subunit alpha-1G (CACNA1G, O43497); Sodium channel protein type 5 subunit alpha (SCN5A, Q14524); cAMP-dependent protein kinase catalytic subunit alpha (PRKACA, P17612); Voltage-dependent calcium channel subunit alpha-2/delta-2 (CACNA2D2, Q9NY47); cAMP-dependent protein kinase type I-alpha regulatory subunit (PRKAR1A, P10644)

Compounds and other labels in the diagram:
Calcium; Diltiazem; Potassium; Sodium; Troponin

References:
PMID 29126136, PMID 10226758, PMID 3019374, PMID 15046072, PMID 8809036, PMID 11159936, PMID 21349352

Pathway: Diltiazem Calcium Channel Cardiac Muscle Relaxation Action Pathway (SMP0126292)